Cortistatin (gene CORT, UniProt O00230, HMDBP02623, locus 1p36|1p36.22); also called Cortistatin-17, Cortistatin-29

Organism: Homo sapiens
Location: Secreted
General function: Involved in hormone activity
Specific function: Binds to all human somatostatin receptor (SSTR) subtypes. It also inhibits cAMP production induced by forskolin through SSTRs
Domains: Somatostatin (PF03002)

Associated metabolites:
Cyclic AMP; Forskolin

Gene Ontology:
Component: extracellular region
Function: hormone activity; protein binding; receptor binding; binding

References:
PMID 15489334, PMID 16710414, PMID 12975309, PMID 9125122, PMID 9205124